Candidate Homo sapiens genes, from OCR of the figure and alias matching: FBN2, MYBPH, CITED1, LXN, PGR, MYC, SMAD2, KIF21A, APCDD1, SORD, GREB1, CDK4, CDK6, CENPO, TSPAN18, RNF130, TMEM231, MANSC1, PLEKHB1

Caption: Cell cycle, embryonic development and gene expression network following altered plane of nutrition for the first 21 weeks of life in skeletal muscle tissue of heifer calves. The network (network 2) is displayed graphically as nodes (genes). The node colour intensity indicates the expression of genes; with red representing up-regulation and green, down-regulation in calves fed the High plane of nutrition compared to those fed a moderate plane of nutrition up to 21 weeks of age. The network image was generated through the use of IPA (QIAGEN Inc., https://www.qiagenbio-informatics.com/products/ingenuity-pathway-analysis21)
Paper: Effect of enhanced early life nutrition on the M. longissimus thoracis et lumborum transcriptome of crossbred beef heifer calves. Kate Keogh, et al. Sci Rep. 2025;15(NA). PMC12216419, F3
Pathway figure: Cell cycle, embryonic development and gene expression network following altered plane of nutrition for the first 21 weeks of life in skeletal muscle tissue of heifer calves
